Candidate Homo sapiens genes, from OCR of the figure and alias matching: AQP3, CFTR, AQP1, IGF1R, MCU
Candidate Mus musculus genes, from OCR of the figure and alias matching: Aqp3, Cftr, Aqp1, Igf1r, Mcu

Caption: Pathological roles of ion channels and transporters in triple-negative breast cancer cells. Alteration and dysfunction of AQPs, Cl− channels, Ca2+ channels, K+ channels, Na+/HCO3− transporter and Na+/H+ exchanger results in abnormality of ion transport and disorder of multiple signaling pathway, including WNT, PI3K, TGFβ, Notch and VEGF, etc., eventually promoting TNBC cell proliferation, migration and invasion, but inhibiting apoptosis. (The red boxes indicate upregulation, the blue box indicate downregulation, the black arrows indicate the directions of ion transport, and the yellow arrows indicate promotion.)
Paper: Pathological role of ion channels and transporters in the development and progression of triple-negative breast cancer. Chengli Lu, et al. Cancer Cell Int. 2020;20:377. PMC7409684, F1
Pathway figure: Pathological roles of ion channels and transporters in triple-negative breast cancer cells
